Pathway figure: Tumor cells apoptosis induced by imidazole[4,5-f][1,10]phenanthroimidazole derivatives related to mitochondria-mediated pathway
Paper: Microwave-Assisted Synthesis of Imidazo[4,5-f][1,10]phenanthroline Derivatives as Apoptosis Inducers in Chemotherapy by Stabilizing Bcl-2 G-quadruplex DNA. Li Li, et al. Molecules. 2017 May;22(5):829. PMC6154642, F5
Candidate Homo sapiens genes, from OCR of the figure and alias matching: ADCY5, ADCY6, ADCY7, ADCY3, ADCY2, ADCY8, ADCY10, ADCY1, ADCY9, ADCY4
